MNXR154052: Efflux of 5,6-epoxy-3-alpha-iso-pravastatin into bile

Reaction: H(+) [side 1] + ADP [side 1] + 5,6-epoxy-3-alpha-iso-pravastatin [side 2] + phosphate [side 1] = ATP [side 1] + 5,6-epoxy-3-alpha-iso-pravastatin [side 1] + H2O [side 1]
Mass and charge balanced. Transport between compartments.
Compounds:
- H(+) (MNXM1; mnx:PROTON), H, charge 1, SMILES [H+]
- ADP (MNXM40333; chebi:456216), C10H12N5O10P2, charge -3, SMILES NC1=NC=NC2=C1N=CN2[C@@H]1O[C@H](COP(=O)([O-])OP(=O)([O-])[O-])[C@@H](O)[C@H]1O
- 5,6-epoxy-3-alpha-iso-pravastatin (MNXM744452; biggM:56eppvs), C23H35NaO8, charge 0, SMILES CCC(C)C(=O)OC1CC2OC2C2=CC(O)C(C)C(CCC(O)CC(O)CC(=O)O[Na])C21
- phosphate (MNXM9; chebi:43474), HO4P, charge -2, SMILES [H]OP(=O)([O-])[O-]
- ATP (MNXM3; chebi:30616), C10H12N5O13P3, charge -4, SMILES NC1=NC=NC2=C1N=CN2[C@@H]1O[C@H](COP(=O)([O-])OP(=O)([O-])OP(=O)([O-])[O-])[C@@H](O)[C@H]1O
- H2O (WATER; mnx:WATER), H2O, charge 0, SMILES [H]O[H]

The same reaction in each source database:
- BiGG 56EPPVSteb (Efflux of 5,6-epoxy-3-alpha-iso-pravastatin into bile): ADP C10H12N5O10P2 [cytosol] + H+ [cytosol] + Phosphate [cytosol] + 5,6-epoxy-3-alpha-iso-pravastatin [extracellular] = ATP C10H12N5O13P3 [cytosol] + H2O H2O [cytosol] + 5,6-epoxy-3-alpha-iso-pravastatin [cytosol]
